Cadm4: innate immunity interactions
Curated in InnateDB. Organism: Mus musculus.

Cadm4 physically interacts with Stat3 (physical interaction; Cadm4 dna). chromatin immunoprecipitation assays, fibroblast, embryonic fibroblast cell line, PMID 18065416